Candidate Homo sapiens genes, from OCR of the figure and alias matching: PDK1, IRS1, TSC2, TSC1, GSK3B, HDAC1
Candidate Mus musculus genes, from OCR of the figure and alias matching: Pdk1, Irs1, Tsc2, Tsc1, Gsk3b, Mtor, Hdac1

Caption: A Feedback regulation of the PI3K-AKT signaling pathway. S6K could phosphorylate multiple sites of IRS1, leading to its degradation and insensitivity to insulin treatment. S6Ks also tune the activity, stability, or complex formation of PDK1 and mTORC2, key regulators of full AKT activation. Inhibition of AKT in turn will fail to release mTORC1 activity, resulting in subsequent suppression of S6Ks. B S6K1 is able to phosphorylate URI, leading to disassociation of the URI/PP1γ complex, which liberates the phosphatase activity of PP1γ that functions to inactivate S6K1. C ERα could bind to the promoter of S6K and promote its transcription; on the other hand, ERα is subject to phosphorylation by S6K1, which promotes the transcriptional activity of ERα. Phosphorylation and activation of HDAC1 achieved by S6K1 is responsible for hypoacetylation of histones, which results in compact chromatin and suppression of transcription of ERα.
Paper: Beyond controlling cell size: functional analyses of S6K in tumorigenesis. Xueji Wu, et al. Cell Death Dis. 2022 Jul;13(7):646. PMC9314331, F5
Pathway figure: S6K functions in feedback regulation
